# O-glycan biosynthesis locus of Bacteroides fragilis (PUL0500)

Experimentally studied polysaccharide utilization locus (dbCAN-PUL).
Substrate: O-glycan
Direction: biosynthesis
Organism: Bacteroides fragilis
Genome: NC_016776.1, 5266577-5276723
Loci: BF638R_4457-BF638R_4465
Evidence: sequence homology analysis, microscopy
PMID: 20829291
CAZyme families: GT4,GT0|GT94,GT4,GT4,GT2
Paper: Twenty-eight divergent polysaccharide loci specifying within- and amongst-strain capsule diversity in three strains of Bacteroides fragilis. 20829291, Microbiology (Reading). 2010 Nov;156(Pt 11):3255-3269. doi: 10.1099/mic.0.042978-0. Epub 2010 Sep 9.

Comparison of the complete genome sequence of Bacteroides fragilis 638R, originally isolated in the USA, was made with two previously sequenced strains isolated in the UK (NCTC 9343) and Japan (YCH46). The presence of 10 loci containing genes associated with polysaccharide (PS) biosynthesis, each including a putative Wzx flippase and Wzy polymerase, was confirmed in all three strains, despite a lack of cross-reactivity between NCTC 9343 and 638R surface PS-specific antibodies by immunolabelling and microscopy. Genomic comparisons revealed an exceptional level of PS biosynthesis locus diversity. Of the 10 divergent PS-associated loci apparent in each strain, none is similar between NCTC 9343 and 638R. YCH46 shares one locus with NCTC 9343, confirmed by mAb labelling, and a second different locus with 638R, making a total of 28 divergent PS biosynthesis loci amongst the three strains. The lack of expression of the phase-variable large capsule (LC) in strain 638R, observed in NCTC 9343, is likely to be due to a point mutation that generates a stop codon within a putative initiating glycosyltransferase, necessary for the expression of the LC in NCTC 9343. Other major sequence differences were observed to arise from different numbers and variety of inserted extra-chromosomal elements, in particular prophages. Extensive horizontal gene transfer has occurred within these strains, despite the presence of a significant number of divergent DNA restriction and modification systems that act to prevent acquisition of foreign DNA. The level of amongst-strain diversity in PS biosynthesis loci is unprecedented.

Genes in order:

BF638R_RS21575, 1-1446 (+)
BF638R_RS21580, 1450-2637 (+): CAZyme, GT4
BF638R_RS21585, 2647-3657 (+): CAZyme, GT0 + GT94
BF638R_RS21590, 3657-4856 (+): CAZyme, GT4
BF638R_RS21595, 4925-5572 (+)
BF638R_RS21600 (wecB), 5624-6754 (-)
BF638R_RS21605 (wecC), 6809-8011 (-)
BF638R_RS21610, 8116-9381 (+): CAZyme, GT4
BF638R_RS21615, 9374-10147 (+): CAZyme, GT2 + GT2_Glycos_transf_2